Relations of Homo sapiens ODC1 in PathBank, through Pathway Commons
Pathway Commons derived these pairs by rule from the database's reactions. Any PMIDs belong to those reactions, and may not test the pair.

ODC1 catalyses a step that follows the step catalysed by ARG1 [PMID 1008818, 2241902, 2317811, 2318872, 2515788, 7649538 and 2 more].